CHS1 (SGD:S000005136)
GO-CAM causal activity model. Organism: Saccharomyces cerevisiae S288C.

Annotated activities:
- CHS1 has chitin synthase activity [PMID 7952171]
- CHS1 acts in septum digestion after cytokinesis [PMID 2523889]
Other statements:
- CHS1 (located in cell periphery) [PMID 26928762]
- CHS1 (located in chitosome) [PMID 8970154]
- CHS1 (located in plasma membrane) [PMID 8970154]